Pathway figure: Th17 Activation Pathway in LS line of Japanese quail
Paper: Identification of SNPs Associated with Stress Response Traits within High Stress and Low Stress Lines of Japanese Quail. Steven Shumaker, et al. Genes (Basel). 2021 Mar;12(3):405. PMC8000459, F4
Possible Homo sapiens genes, matched automatically to the figure's text: JAK1, JAK2, JAK3, TYK2

Caption: Th17 Activation Pathway in LS line of Japanese quail. Molecular interactions and symbols within the pathway are the same as described in .
